Candidate Homo sapiens genes, from OCR of the figure and alias matching: LOXL2, KDM4C, ZEB1, ZEB2, SP1, FOS, ZRANB1, TRIM44, EGFL7

Caption: LOXL2 regulation. Left side, LOXL2 gene expression is regulated in different cancer scenarios by three well characterised signalling pathways (extracellular ATP, hypoxia, and ECM remodelling) that impinge on different transcriptional factors, including HIF1α, HIF1β, HIF2α, and lysine demethylases KDM4B and KDM4C. The proto-oncogene c-FOS controls LOXL2 expression through the Wnt7/9-ZEB1/2 axis. Deubiquitinase ZRANB1 stabilises the transcription factor SP1. Right bottom cytoplasm side, several miRNAs act through the LOXL2 3’UTR mRNA region to downregulate its gene expression. Long noncoding RNAs (lncRNA) and circular RNAs (circRNA) counteracting the miRNAs (green boxes) are marked in grey. Right upper cytoplasm side, LOXL2 is directed to the ubiquitin–proteasome pathway by the interaction with TRIM44. LOXL2 is phosphorylated by LAST1 with unknown functional consequences. Upper right side, LOXL2 in the extracellular compartment undergoes proteolytic processing by PACE4 and factor Xa proteases, and secreted EGFL7 inhibits LOXL2 catalytic activity. Extracellular LOXL2 also interacts with HSP90, although the functional consequences of this interaction are unknown. Nuclear LOXL2 is negatively regulated by the lncRNA GATA6-AS. The question mark (?) means that the functional consequences of LOXL2 phosphorylation are unknown.
Paper: LOXL2 in Cancer: A Two-Decade Perspective. Amparo Cano, et al. Int J Mol Sci. 2023 Sep;24(18):14405. PMC10532419, F3
Pathway figure: LOXL2 in Cancer: A Two-Decade Perspective
